EC 5.6.1.8: myosin ATPase (BRENDA) (part 1 of 3)
Reaction: ATP + H2O + myosin bound to actin filament at position n = ADP + phosphate + myosin bound to actin filament at position n+1
Class: Isomerases > Isomerases altering macromolecular conformation > Enzymes altering polypeptide conformation or assembly
Synonyms: actomyosin, myosin S1 ATPase, NMIIB, matpase, actomyosin ATPase, myosin-ATPase, myofibril ATPase, myosin ATPase, actin-stimulated myosin ATPase, actomyosin 1b ATPase, actin activated myosin ATPase, S1-myosin ATPase, myosin II ATPase, actomyosin-ATPase, myosin 2, myosin 2 motor domain, myosin-2 ATPase, myosin, myosin-2, myosin Mg-ATPase, natural actomyosin, HMM, heavy meromyosin, heavy meromyosin ATPase, HMM ATPase, myosin MgATPase, myosin II S1
BRENDA pathways: oxidative phosphorylation
KEGG pathways: Biosynthesis of secondary metabolites; Purine metabolism
MetaCyc pathways: ATP biosynthesis

Saeiki, K.; Yasunaga, T.; Matsuura, Y.; Wakabayashi, T. Role of residues 230 and 236 of actin in myosin-ATPase activation by actin-tropomyosin (2000), Biochem. Biophys. Res. Commun., 275, 428-433.
Organisms: Oryctolagus cuniculus
Protein: rabbit
Natural substrates and products: ATP + H2O + myosin bound to actin filament at position n -> ADP + phosphate + myosin bound to actin filament at position n+1
Activators (+): actin (wild-type Dictyostelium actin and L236A mutant activates rabbit skeletal myosin in the presence of tropomyosin-troponin)
Source tissue: skeletal muscle

Murphy, C.T.; Spudich, J.A. The sequence of the myosin 50-20K loop affects myosin's affinity for actin throughout the actin-myosin ATPase cycle and its maximum ATPase activity (1999), Biochemistry, 38, 3785-3792.
Organisms: Dictyostelium sp., Oryctolagus cuniculus, Gallus gallus
Protein: chicken [Gallus gallus]
Natural substrates and products: ATP + H2O + myosin bound to actin filament at position n -> ADP + phosphate + myosin bound to actin filament at position n+1 [Gallus gallus, Oryctolagus cuniculus, Dictyostelium sp.]
Activators (+): actin [Gallus gallus, Oryctolagus cuniculus, Dictyostelium sp.]
KM: 0.02 mM for ATP (chimeric myosin, Dictyostelium myosin loop 2 replaced by rabbit skeletal myosin loop 2, actin activated) [Oryctolagus cuniculus, Dictyostelium sp.]; 0.043 mM for ATP (subfragment 1) [Dictyostelium sp.]; 0.06 mM for ATP (chimeric myosin, Dictyostelium myosin loop 2 replaced by chicken smooth muscle myosin loop 2, actin activated) [Oryctolagus cuniculus, Dictyostelium sp.]
kcat: 0.1 s-1 for ATP (basal activity) [Dictyostelium sp.]; 0.95 s-1 for ATP (smooth muscle myosin) [Oryctolagus cuniculus]; 1.2 s-1 for ATP (chimeric myosin, Dictyostelium myosin loop 2 replaced by chicken smooth muscle myosin loop 2, actin activated) [Dictyostelium sp.]; 3 s-1 for ATP (actin activated) [Dictyostelium sp.]; 3.1 s-1 for ATP (myosin subfragment 1, actin activated) [Dictyostelium sp.]; 5.7 s-1 for ATP (chimeric myosin, Dictyostelium myosin loop 2 replaced by rabbit skeletal myosin loop 2, actin activated) [Dictyostelium sp.]; 20 s-1 for ATP (skeletal muscle myosin, actin-activated) [Oryctolagus cuniculus]
Source tissue: gizzard smooth muscle [Gallus gallus]
Variants: myosin loop 2 replaced by rabbit skeletal or smooth muscle loop 2 [Dictyostelium sp.]

Park, S.; Ajtai, K.; Burghardt, T.P. Inhibition of myosin ATPase by metal fluoride complexes (1999), Biochim. Biophys. Acta, 1430, 127-140.
Organisms: Oryctolagus cuniculus
Natural substrates and products: ATP + H2O + myosin bound to actin filament at position n -> ADP + phosphate + myosin bound to actin filament at position n+1
Activators (+): actin
Inhibitors (-): AlF4- (phosphate analogue); BeFx (phosphate analogue); KF (in the presence of fluoride Mg2+ and MgADP- form a stable S1-MgADP-MgFx complex, that traps the active site of S 1, Mg2+ may occupy the gamma-phosphate position in the ATP binding site of S 1); ScFx (phosphate analogue)

Ye, L-H.; Kishi, H.; Nakamura, A.; Okagaki, T.; Tanaka, T.; Oiwa, K.; Kohama, K. Myosin light-chain kinase of smooth muscle stimulates myosin ATPase activity without phosphorylating myosin light chain (1999), Proc. Natl. Acad. Sci. USA, 96, 6666-6671.
Organisms: Gallus gallus
Natural substrates and products: ATP + H2O + myosin bound to actin filament at position n -> ADP + phosphate + myosin bound to actin filament at position n+1
Activators (+): actin
KM: 0.0014 mM for ATP (stimulated by myosin light-chain kinase without phosphorylation, actin activated myosin ATPase)
Source tissue: gizzard smooth muscle

Degan, P.; Gesser, H. Ca2+ activated myosin-ATPase in cardiac myofibrils of rainbow trout, freshwater turtle and rat (1997), J. Exp. Zool., 278, 381-390.
Organisms: Oncorhynchus mykiss, Rattus norvegicus, Trachemys scripta
Protein: trout [Oncorhynchus mykiss]; freshwater turtle [Trachemys scripta]
Natural substrates and products: ATP + H2O + myosin bound to actin filament at position n -> ADP + phosphate + myosin bound to actin filament at position n+1 [Rattus norvegicus, Oncorhynchus mykiss, Trachemys scripta]
Activators (+): actin [Rattus norvegicus, Oncorhynchus mykiss, Trachemys scripta]
Specific activity: 0.125 micromol/min/mg myofibrillar dry weight, ventricle, at 20°C and pH 7.3 [Rattus norvegicus]; 0.039 micromol/min/mg myofibrillar dry weight, ventricle, at 20°C and pH 7.3 [Trachemys scripta]; 0.072 micromol/min/mg myofibrillar dry weight, atrium, at 20°C and pH 7.3 [Trachemys scripta]; 0.094 micromol/min/mg myofibrillar dry weight, ventricle, at 20°C and pH 7.3 [Oncorhynchus mykiss]; 0.251 micromol/min/mg myofibrillar dry weight, atrium, at 20°C and pH 7.3 [Oncorhynchus mykiss]; 0.04 µmol/min/mg [Trachemys scripta]; 0.09 µmol/min/mg [Oncorhynchus mykiss]; 0.12 µmol/min/mg [Rattus norvegicus]
Source tissue: cardiac muscle (myofibril) [Oncorhynchus mykiss, Trachemys scripta]
pH optimum: 7.3 [Oncorhynchus mykiss, Trachemys scripta]

Rayment, I. The structural basis of the myosin ATPase activity (1996), J. Biol. Chem., 271, 15850-15853.
Organisms: Dictyostelium sp.
Natural substrates and products: ATP + H2O + myosin bound to actin filament at position n -> ADP + phosphate + myosin bound to actin filament at position n+1
Activators (+): actin

Hasson, T.; Mooseker, M.S. Vertebrate unconventional myosins (1996), J. Biol. Chem., 271, 16431-16434.
Organisms: Homo sapiens, Rattus norvegicus, Mus musculus
Protein: mouse [Mus musculus]
Natural substrates and products: ATP + H2O + myosin bound to actin filament at position n -> ADP + phosphate + myosin bound to actin filament at position n+1 [Mus musculus, Homo sapiens, Rattus norvegicus]
Activators (+): actin [Mus musculus, Homo sapiens, Rattus norvegicus]
Localisation: cytoplasm (punctate distribution) [Homo sapiens]
Source tissue: cochlea (myosin-VIIa, exclusively expressed by sensory hair cells) [Mus musculus]; retina (myosin-VIIa, exclusively expressed by pigmented epithelial cells) [Rattus norvegicus]

Wank, V.; Bauer, R.; Punkt, K.; Ziegan, J. Enzyme activity patterns of myosin ATPase, alpha-glycerophosphate dehydrogenase and succinate dehydrogenase within different muscle fibre types (1994), Acta Histochem., 96, 213-218.
Organisms: Oryctolagus cuniculus
Natural substrates and products: ATP + H2O + myosin bound to actin filament at position n -> ADP + phosphate + myosin bound to actin filament at position n+1
Activators (+): actin
Source tissue: extensor digitorum longus; flexor digitorum longus; gastrocnemius; soleus; tibialis anterior

Szymanski, P.T.; Ferguson, D.G.; Paul, R.J. Polylysine activates smooth muscle myosin ATPase activity via induction of a 10S to 6S transition (1993), Am. J. Physiol., 265, 379-386.
Organisms: Gallus gallus
Natural substrates and products: ATP + H2O + myosin bound to actin filament at position n -> ADP + phosphate + myosin bound to actin filament at position n+1
Activators (+): actin; polylysine (activation may be related to transition from 10 S to 6 S form of myosin ATPase conformation)
Specific activity: 0.005 µmol/min/mg (basal activity); 0.01 µmol/min/mg (after thiophosphorylation with ATPgammaS); 0.07 µmol/min/mg (activation with polylysine)
Source tissue: gizzard smooth muscle

Lin, Y.; Ye, L.H.; Ishikawa, R.; Fujita, K.; Kohama, K. Stimulatory effect of calponin on myosin ATPase activity (1993), J. Biochem., 113, 643-645.
Organisms: Gallus gallus
Natural substrates and products: ATP + H2O + myosin bound to actin filament at position n -> ADP + phosphate + myosin bound to actin filament at position n+1
Activators (+): actin; caldesmon (in the absence of actin); calponin (1.2fold increase in myosin ATPase activity in the absence of actin)
Inhibitors (-): caldesmon (in the presence of actin); calponin (25% inhibition in the presence of actin, calmodulin abolishes inhibitory effect)
Source tissue: gizzard smooth muscle; pectoral muscle

Bolognani, L.; Buttafoco, P.; Ferrari, R.; Venturelli, T.; Volpi, N. Effects of monocarboxylic and dicarboxylic acids on myosin ATPase activity tested by luminometric procedure (1992), Biochem. Int., 26, 231-239.
Organisms: Bos taurus
Protein: bovine
Natural substrates and products: ATP + H2O + myosin bound to actin filament at position n -> ADP + phosphate + myosin bound to actin filament at position n+1
Activators (+): acetic acid (0.030 mM); actin; D-malic acid (0.025 - 0.050 mM); glycolic acid (0.030 mM); L-lactic acid (L-lactic acid is more effective than D-lactic acid); L-Malic acid (0.025 - 0.050 mM); malonic acid (0.030 mM); oxalic acid (0.030 mM); oxaloacetic acid (0.030 mM); Pyruvic acid (0.030 mM)
Inhibitors (-): succinic acid
pH optimum: 6

Volpi, N.; Bianchini, P.; Bolognani, L. Competitive inhibition of myosin ATPase activity by different molecular weight heparins (1991), Biochem. Int., 24, 243-253.
Organisms: Bos taurus
Natural substrates and products: ATP + H2O + myosin bound to actin filament at position n -> ADP + phosphate + myosin bound to actin filament at position n+1
Activators (+): actin
Inhibitors (-): heparin (heparins of molecular weights from 1.75 kDa to 11.6 kDa are competitive inhibitors)
KM: 0.00025 mM for ATP

Tuxen, A. Effect of varying the preincubation and incubation temperature on the reaction pattern for myosin ATPase in rat skeletal muscle (1990), Acta Anat. (Basel), 139, 161-163.
Organisms: Rattus norvegicus
Natural substrates and products: ATP + H2O + myosin bound to actin filament at position n -> ADP + phosphate + myosin bound to actin filament at position n+1
Activators (+): actin
Source tissue: gracilis muscle (myosin ATPase isoenzymes show different temperature sensivities)

Abe, M.; Takahashi, K.; Hiwada, K. Effect of calponin on actin-activated myosin ATPase activity (1990), J. Biochem., 108, 835-838.
Organisms: Gallus gallus
Natural substrates and products: ATP + H2O + myosin bound to actin filament at position n -> ADP + phosphate + myosin bound to actin filament at position n+1
Activators (+): actin
Inhibitors (-): calponin (25% inhibition in the presence of actin, calmodulin abolishes inhibitory effect)
Source tissue: gizzard smooth muscle

Srivastava, S.; Sasser, G.; Peterson, D.L.; Driska, S.P. Characterization of the fluorescein isothiocyanate-reactive site of gizzard myosin ATPase (1987), Biochim. Biophys. Acta, 912, 230-238.
Organisms: Meleagris gallopavo
Protein: turkey
Natural substrates and products: ATP + H2O + myosin bound to actin filament at position n -> ADP + phosphate + myosin bound to actin filament at position n+1
Activators (+): actin
Inhibitors (-): Fluorescein 5'-isothiocyanate (90% of enzyme activity is lost with the incorporation of 2.6 mol of reagent /mol of myosin, fluorescent label is mainly incorporated into the myosin heavy chain)
Specific activity: 0.58 µmol/min/mg

White, D.C.S.; Ricigliano, W.; Webb, M.R. Analysis of the ATPase mechanism of myosin subfragment 1 from insect fibrillar flight muscle in the presence and absence of actin, using phosphate-water oxygen exchange measurements (1987), J. Muscle Res. Cell Motil., 8, 537-540.
Organisms: Lethocerus griseus, Lethocerus indicus
Protein: giant waterbug [Lethocerus griseus, Lethocerus indicus]
Natural substrates and products: ATP + H2O + myosin bound to actin filament at position n -> ADP + phosphate + myosin bound to actin filament at position n+1 [Lethocerus indicus, Lethocerus griseus]
Activators (+): actin [Lethocerus indicus, Lethocerus griseus]
kcat: 0.03 s-1 for ATP (basal activity) [Lethocerus indicus, Lethocerus griseus]; 1.1 s-1 for ATP (activation with 0.02 mM actin from rabbit skeletal muscle) [Lethocerus indicus, Lethocerus griseus]; 2.4 s-1 for ATP (activation with 0.06 mM actin from rabbit skeletal muscle) [Lethocerus indicus, Lethocerus griseus]; 4.1 s-1 for ATP (activation with 0.09 mM actin from rabbit skeletal muscle) [Lethocerus indicus, Lethocerus griseus]
Source tissue: fibrillar flight muscle [Lethocerus indicus, Lethocerus griseus]

Lynch, T.J.; Albanesi, J.P.; Korn, E.D.; Robinson, E.A.; Bowerst, B.; Fujisaki, H. ATPase activities and actin-binding properties of subfragments of Acanthamoeba myosin IA (1986), J. Biol. Chem., 261, 17156-17162.
Organisms: Acanthamoeba castellanii
Protein: ATPase activity of myosin I is stimulated 30 - 40fold by F-actin, when a single serine residue of its heavy chain is phosphorylated
Natural substrates and products: ATP + H2O + myosin bound to actin filament at position n -> ADP + phosphate + myosin bound to actin filament at position n+1
Activators (+): actin
kcat: 17 s-1 for ATP (myosin IA, 100-kDa fragment resulting from digestion of myosin heavy chain with alpha-chymotrypsin shows similar activity)

Kanda, K.; Sobue, K.; Kakiuchi, S. Phosphorylation of myosin light chain and the actin-activated ATPase activity of adrenal medullary myosin (1985), J. Biochem., 97, 961-964.
Organisms: Bos taurus
Natural substrates and products: ATP + H2O + myosin bound to actin filament at position n -> ADP + phosphate + myosin bound to actin filament at position n+1
Activators (+): actin
Specific activity: 0.001 µmol/min/mg (in the absence of actin); 0.027 µmol/min/mg (actin and light chain kinase activated, phosphorylation of myosin is Ca2+ and Calmodulin-dependent)
Source tissue: adrenal medulla
Subunits: heteromer (alpha,beta 1,beta 2, 1 * 20000 + 2 * 16500, at least three species of light chains, SDS-PAGE)
Molecular weight: 16500 Da (alpha,beta 1,beta 2, 1 * 20000 + 2 * 16500, at least three species of light chains, SDS-PAGE); 20000 Da (alpha,beta 1,beta 2, 1 * 20000 + 2 * 16500, at least three species of light chains, SDS-PAGE)

Tamura, Y.; Kudo, T.; Sako, H.; Miyakama, S.; Nishimoto, T.; Saijo, Y.; Orino, S.; Mori, H. Enzymatic properties of myosin ATPase from the conduction system of bovine heart (1985), Tokushima J. Exp. Med., 32, 1-8.
Organisms: Bos taurus
Natural substrates and products: ATP + H2O + myosin bound to actin filament at position n -> ADP + phosphate + myosin bound to actin filament at position n+1
Activators (+): actin; N-ethylmaleimide (Ca2+-activated ATPase)
Inhibitors (-): N-ethylmaleimide (in the absence of divalent cations and in the presence of K+ ions)
Specific activity: 0.03 µmol/min/mg (conduction system, in the absence of actin); 0.04 µmol/min/mg (actomyosin from ventricular tissue); 0.08 µmol/min/mg (actomyosin from conduction system); 0.15 µmol/min/mg (ventricular tissue, in the absence of actin)
Source tissue: heart (conduction system and ventricular tissue)
Thermal stability: 25-37 °C (100% inhibition after incubation at pH 9.0 and 37°C for 2 min, 10% at 25°C)

Tanii, I.; Osafune, M.; Arata, T.; Inoue, A. ATPase characterisics of myosin from nematode Caenorhabditis elegans purified by an improved method. Formation of myosin-phosphate-ADP complex and ATP-induced fluorescence enhancement (1985), J. Biochem., 98, 1201-1209.
Organisms: Caenorhabditis elegans, Oryctolagus cuniculus
Protein: nematode [Caenorhabditis elegans]
Natural substrates and products: ATP + H2O + myosin bound to actin filament at position n -> ADP + phosphate + myosin bound to actin filament at position n+1 [Oryctolagus cuniculus, Caenorhabditis elegans]
Activators (+): actin [Oryctolagus cuniculus, Caenorhabditis elegans]
kcat: 0.56 s-1 for ATP (Ca2+-ATPase) [Caenorhabditis elegans]; 2.1 s-1 for ATP (Ca2+-ATPase) [Oryctolagus cuniculus]

Kameyama, S.; Ichikawa, H.; Sunaga, Y.; Nakata, S.; Saito, Y.; Eiki, T.; Watanabe, S. Biochemical characteristics of cardiac myosin: the pH dependence of Ca-ATPase activity, and that of the absorption spectrum of 2,4,6-trinitrophenyl groups attached to myosin (1985), J. Biochem., 97, 625-632.
Organisms: Bos taurus, Gallus gallus, Oryctolagus cuniculus, Sus scrofa
Protein: pig [Sus scrofa]
Natural substrates and products: ATP + H2O + myosin bound to actin filament at position n -> ADP + phosphate + myosin bound to actin filament at position n+1 [Gallus gallus, Sus scrofa, Bos taurus, Oryctolagus cuniculus]
Activators (+): actin [Gallus gallus, Sus scrofa, Bos taurus, Oryctolagus cuniculus]; dioxane (at acidic pH weak stimulation of cardiac myosin ATPase and strong activation of skeletal myosin ATPase) [Bos taurus, Oryctolagus cuniculus]
Inhibitors (-): 2,4,6-Trinitrobenzene sulfonate (inhibition of cardiac and skeletal myosin) [Bos taurus, Gallus gallus, Oryctolagus cuniculus, Sus scrofa]; acetone (strong inhibition of cardiac myosin at alkaline pH, weak inhibition of skeletal myosin at alkaline pH) [Bos taurus, Gallus gallus, Oryctolagus cuniculus, Sus scrofa]
Source tissue: cardiac muscle [Sus scrofa, Bos taurus]; skeletal muscle [Oryctolagus cuniculus]
pH optimum: 5.8 (cardiac myosin at 25°C) [Bos taurus]; 9 (cardiac myosin at 15°C, at 15°C maximal activity is lower at acidic pH than at alkaline pH for both cardiac- and skeletal myosin) [Bos taurus]; 9 (skeletal myosin at 15°C, second (lower) optimum at pH 6, U-shaped curve of pH dependency) [Oryctolagus cuniculus]
Temperature range: 37 °C (cardiac myosin activity increases steadily at acidic pH, at alkaline pH activity increases between 0 and 10°C and declines between 20 and 37°C) [Bos taurus]
Thermal stability: 25-30 °C (activity of skeletal myosin decreases about 50% after preincubation for 20 min at 30°C and pH 5.7, very slow decrease at pH 8.6, activity of cardiac myosin decreases about 90% after preincubation at 25°C and pH 8.6, very slow decrease at pH 5.7) [Gallus gallus, Sus scrofa, Bos taurus, Oryctolagus cuniculus]

Bechet, J.J.; Bachouchi, N.; Janmot, C.; d'Albis, A. Isoenzymes of myosin subfragments. Chromatographic fractionation on carboxymethylcellulose and actin-activated ATPase activity as a function of temperature (1982), Biochim. Biophys. Acta, 703, 54-61.
Organisms: Oryctolagus cuniculus
Natural substrates and products: ATP + H2O + myosin bound to actin filament at position n -> ADP + phosphate + myosin bound to actin filament at position n+1
Activators (+): actin
KM: 0.007 mM for ATP (heavy meromyosin, isoenzyme A1 homodimer, actin activated); 0.015 mM for ATP (subfragment 1, isoenzyme A1 homodimer, actin activated); 0.02 mM for ATP (heavy meromyosin, isoenzyme A1A2 heterodimer, actin activated); 0.03 mM for ATP (heavy meromyosin, isoenzyme A2 homodimer, actin activated); 0.05 mM for ATP (subfragment 1, isoenzyme A2 homodimer, actin activated)
kcat: 0.033 s-1 for ATP (various isoenzymes of subfragment 1 and heavy-meromyosin, absence of actin); 11 s-1 for ATP (heavy meromyosin, isoenzyme A1 homodimer, actin activated); 11.3 s-1 for ATP (subfragment 1, isoenzyme A1 homodimer, actin activated); 11.5 s-1 for ATP (subfragment 1, isoenzyme A2 homodimer, actin activated); 14 s-1 for ATP (heavy meromyosin, isoenzyme A1A2 heterodimer, actin activated); 15.5 s-1 for ATP (heavy meromyosin, isoenzyme A2 homodimer, actin activated)
Source tissue: skeletal muscle

Srivastava, S.; Kanungo, M.S. Aging modulates some properties of skeletal myosin ATPase of rat (1982), Biochem. Med., 28, 266-272.
Organisms: Rattus norvegicus, Rattus norvegicus Wistar
Protein: Wistar strain [Rattus norvegicus, Rattus norvegicus Wistar]
Natural substrates and products: ATP + H2O + myosin bound to actin filament at position n -> ADP + phosphate + myosin bound to actin filament at position n+1 [Rattus norvegicus, Rattus norvegicus Wistar]
Activators (+): actin [Rattus norvegicus]
Specific activity: 0.34 µmol/min/mg (80 weeks old rats, activity decreases with age, Ca2+activated ATPase) [Rattus norvegicus]; 0.35 µmol/min/mg (30 weeks old rats, Ca2+activated ATPase) [Rattus norvegicus]
Source tissue: skeletal muscle [Rattus norvegicus]

Korn, E.D.; Collins, J.H.; Maruta, H. Myosins from Acanthamoeba castellanii (1982), Methods Enzymol., 85, 357-363.
Organisms: Acanthamoeba castellanii
Natural substrates and products: ATP + H2O + myosin bound to actin filament at position n -> ADP + phosphate + myosin bound to actin filament at position n+1
Activators (+): actin
Specific activity: 0.01 µmol/min/mg (Mg-ATPase activity, myosin II); 0.2 µmol/min/mg (K+(EDTA)-ATPase activity, myosin II); 0.8 µmol/min/mg (Ca-ATPase activity, myosin II); 3 µmol/min/mg (K+(EDTA)-ATPase activity, myosin IA); 4 µmol/min/mg (K+(EDTA)-ATPase activity, myosin IB)
Post-translational modification: side-chain modification (increasing levels of myosin light chain phosphorylation in cold stressed rats, 1.9 mol of P/mol of myosin, heavy chain of myosin IA and IB can be phosphorylated to the extent of 1 mol of P per mol of heavy chain)
Subunits: hexamer (alpha2,beta2,gamma2, 2 * 170000 + 2 * 17500 + 2 * 17000, two heavy chains and four light chains, SDS-PAGE); trimer (alpha,beta,gamma, 1 * 130000 + 1 * 17000 + 1 * 14000, myosin IA, one heavy chain and two light chains, SDS-PAGE); trimer (alpha,beta,gamma, 1 * 125000 + 1 * 27000 + 1 * 14000, myosin IB, one heavy chain and two light chains, ATP catalytic-, actin binding- and phosphorylation site are located on heavy chain, SDS-PAGE)
Molecular weight: 14000 Da (alpha,beta,gamma, 1 * 130000 + 1 * 17000 + 1 * 14000, myosin IA, one heavy chain and two light chains, SDS-PAGE); 14000 Da (alpha,beta,gamma, 1 * 125000 + 1 * 27000 + 1 * 14000, myosin IB, one heavy chain and two light chains, ATP catalytic-, actin binding- and phosphorylation site are located on heavy chain, SDS-PAGE); 17000 Da (alpha,beta,gamma, 1 * 130000 + 1 * 17000 + 1 * 14000, myosin IA, one heavy chain and two light chains, SDS-PAGE); 17000 Da (alpha2,beta2,gamma2, 2 * 170000 + 2 * 17500 + 2 * 17000, two heavy chains and four light chains, SDS-PAGE); 17500 Da (alpha2,beta2,gamma2, 2 * 170000 + 2 * 17500 + 2 * 17000, two heavy chains and four light chains, SDS-PAGE); 27000 Da (alpha,beta,gamma, 1 * 125000 + 1 * 27000 + 1 * 14000, myosin IB, one heavy chain and two light chains, ATP catalytic-, actin binding- and phosphorylation site are located on heavy chain, SDS-PAGE); 125000 Da (alpha,beta,gamma, 1 * 125000 + 1 * 27000 + 1 * 14000, myosin IB, one heavy chain and two light chains, ATP catalytic-, actin binding- and phosphorylation site are located on heavy chain, SDS-PAGE); 130000 Da (alpha,beta,gamma, 1 * 130000 + 1 * 17000 + 1 * 14000, myosin IA, one heavy chain and two light chains, SDS-PAGE); 150000 Da (myosin IA and IB, sucrose density gradient and eqilibrium centrifugation); 170000 Da (alpha2,beta2,gamma2, 2 * 170000 + 2 * 17500 + 2 * 17000, two heavy chains and four light chains, SDS-PAGE); 400000 Da (myosin II, sucrose density gradient and eqilibrium centrifugation)
Purification: ammonium sulfate precipitation, ADP-agarose, hydroxyapatite, BioGel adsorption, myosin Ia and IB; myosin-enriched actomyosin, BioGel, DEAE, myosin II

Yamashita, T.; Tanaka, Y.; Matsuzawa, H. Cytoplasmic and plasma membrane adenosine triphosphatase of polymorphonuclear neutrophils, comparison of their enzymatic properties and attempt for a direct determination of myosin ATPase activity using polymorphonuclear neutrophil extract (1980), Biochim. Biophys. Acta, 599, 246-253.
Organisms: Cavia porcellus
Protein: guinea pig
Natural substrates and products: ATP + H2O + myosin bound to actin filament at position n -> ADP + phosphate + myosin bound to actin filament at position n+1
Activators (+): actin
Specific activity: 0.005 µmol/min/mg (myosin B, Mg2+-ATPase, 0.5 M KCl); 0.05 µmol/min/mg (myosin B, Ca2+-ATPase, 0.5 M KCl); 0.06 µmol/min/mg (myosin B, EDTA-ATPase, 0.5 M KCl)
Localisation: cytoplasm
Source tissue: leukocyte (polymorphonuclear neutrophils)
pH optimum: 9 (myosin B, Ca2+-ATPase, EDTA-activated-ATPase, Mg2+-ATPase)
pH range: 6-9 (myosin B Ca2+-ATPase, U-shaped curve, minimum at pH 7, second maximum (lower) at pH 6); 6-9 (myosin B, EDTA-activated-ATPase, activity increases with rising pH, strong decrease above pH 9); 6-9 (myosin B, Mg2+-ATPase, little activity increase until pH 7, decrease above pH 9)

Takeuchi, K. Comparison of kinetic properties of the ATPase reaction of arterial smooth muscle myosin with skeletal muscle myosin (1980), J. Biochem., 88, 1693-1702.
Organisms: Bos taurus, Oryctolagus cuniculus
Natural substrates and products: ATP + H2O + myosin bound to actin filament at position n -> ADP + phosphate + myosin bound to actin filament at position n+1 [Bos taurus, Oryctolagus cuniculus]
Activators (+): actin [Bos taurus, Oryctolagus cuniculus]
Source tissue: arterial smooth muscle (2 mol of ATP and 2 mol of actin monomer bind to 1 mol of arterial myosin) [Bos taurus]; skeletal muscle (2 mol of ATP and 2 mol of actin monomer bind to 1 mol of skeletal muscle myosin) [Oryctolagus cuniculus]

Pope, B.; Hoh, J.F.Y.; Weeds, A. The ATPase activities of rat cardiac myosin isoenzymes (1980), FEBS Lett., 118, 205-209.
Organisms: Rattus norvegicus
Natural substrates and products: ATP + H2O + myosin bound to actin filament at position n -> ADP + phosphate + myosin bound to actin filament at position n+1
Activators (+): actin
Specific activity: 0.18 µmol/min/mg (K+(EDTA)-ATPase, isoenzyme V1); 0.2 µmol/min/mg (K+(EDTA)-ATPase, isoenzyme V3); 0.28 µmol/min/mg (Ca-ATPase activity, isoenzyme V3); 0.82 µmol/min/mg (Ca-ATPase activity, isoenzyme V1)
Source tissue: cardiac ventricle
pH stability: 9 (after 1 h at pH 9.0 isoenzyme V1 shows 2-12% loss of activity compared with 45% for isoenzyme V3)

Shimizu, T. Bovine platelet myosin. Properties of Mg- and Ca-ATPase (1978), J. Biochem., 84, 607-616.
Organisms: Bos taurus
Natural substrates and products: ATP + H2O + myosin bound to actin filament at position n -> ADP + phosphate + myosin bound to actin filament at position n+1 (nucleoside triphosphates are hydrolyzed in the following order: GTP, ITP, CTP, ATP, UTP)
Substrates and products: ATP + H2O + myosin bound to actin filament at position n -> ADP + phosphate + myosin bound to actin filament at position n+1 (nucleoside triphosphates are hydrolyzed in decreasing order: GTP, ITP, CTP, ATP, UTP); CTP + H2O + myosin bound to actin filament at position n -> CDP + phosphate + myosin bound to actin filament at position n+1; GTP + H2O + myosin bound to actin filament at position n -> GDP + phosphate + myosin bound to actin filament at position n+1; ITP + H2O + myosin bound to actin filament at position n -> IDP + phosphate + myosin bound to actin filament at position n+1; UTP + H2O + myosin bound to actin filament at position n -> UDP + phosphate + myosin bound to actin filament at position n+1
Activators (+): actin
KM: 0.0001 mM for ATP (Mg-ATPase, 0.6 M KCl); 0.01 mM for ATP (Ca-ATPase, 2.0 mM Ca2+); 0.25 mM for ATP (K+EDTA-ATPase, 1 mM EDTA)
Specific activity: 0.0003 µmol/min/mg (substrate UTP, basal myosin ATPase, 0.6 M KCl, 2 mM MgCl2, pH 7); 0.003 µmol/min/mg (substrate ATP, basal myosin ATPase, 0.6 M KCl, 2 mM MgCl2, pH 7); 0.004 µmol/min/mg (substrate CTP, basal myosin ATPase, 0.6 M KCl, 2 mM MgCl2, pH 7); 0.005 µmol/min/mg (substrate ITP, basal myosin ATPase, 0.6 M KCl, 2 mM MgCl2, pH 7); 0.007 µmol/min/mg (substrate GTP, basal myosin ATPase, 0.6 M KCl, 2 mM MgCl2, pH 7)
Source tissue: platelet
pH optimum: 5 (platelet myosin, Mg-ATPase at 25°C, high ionic strength, 0.6 M KCl); 9.5 (platelet myosin, Mg-ATPase at 25°C, high ionic strength, 0.6 M KCl); 9.5 (platelet myosin, Ca-ATPase at 25°C, high ionic strength, 0.6 M KCl)
pH range: 5-10 (Mg-ATPase, acidic maximum at pH 5.0, alkaline maximum at pH 9.5, high ionic strength, 0.6 M KCl); 5-10 (Ca-ATPase, acidic maximum at pH 5.0, alkaline maximum (higher) at pH 9.5, high ionic strength, 0.6 M KCl)

Trentham, D.R. The adenosine triphosphatase reactions of myosin and actomyosin and their relation to energy transduction in muscle (1977), Biochem. Soc. Trans., 5, 5-22.
Organisms: Oryctolagus cuniculus
Natural substrates and products: ATP + H2O + myosin bound to actin filament at position n -> ADP + phosphate + myosin bound to actin filament at position n+1
Activators (+): actin
kcat: 0.06 s-1 for ATP (basal Mg-ATPase activity); 20 s-1 for ATP (skeletal muscle myosin, actin-activated)

Kielley, W.W. Myosin adenosine triphosphatase (1961), The Enzymes, 2nd Ed. (Boyer, P. D. , Lardy, H. , Myrbäck, K. , eds. ), 5, 159-168.
Organisms: Canis lupus familiaris, Oryctolagus cuniculus
Protein: dog [Canis lupus familiaris]
Reaction and mechanism: ATP + H2O + myosin bound to actin filament at position n = ADP + phosphate + myosin bound to actin filament at position n+1 (terminal phosphate of triphosphate is removed) [Oryctolagus cuniculus]
Natural substrates and products: ATP + H2O + myosin bound to actin filament at position n -> ADP + phosphate + myosin bound to actin filament at position n+1 [Oryctolagus cuniculus, Canis lupus familiaris]
Metals and ions: Ca2+ [Oryctolagus cuniculus]; Mg2+ [Oryctolagus cuniculus]
Activators (+): actin [Oryctolagus cuniculus, Canis lupus familiaris]; cystein ethyl ester [Oryctolagus cuniculus]; EDTA [Oryctolagus cuniculus]; S-beta-aminoethylisothiuronium [Oryctolagus cuniculus]
Inhibitors (-): ADP (competitive inhibition) [Oryctolagus cuniculus]; p-mercuribenzoate (enzyme activity increases until 40% of SH-groups are titrated, complete inhibition when all SH-groups are titrated) [Oryctolagus cuniculus]; p-Mercuriphenyl sulfonate (enzyme activity increases until 40% of SH-groups are titrated, complete inhibition when all SH-groups are titrated) [Oryctolagus cuniculus]; phenylmercuric acetate (enzyme activity increases until 40% of SH-groups are titrated, complete inhibition when all SH-groups are titrated) [Oryctolagus cuniculus]
Source tissue: skeletal muscle [Oryctolagus cuniculus]
Molecular weight: 225000 Da [Canis lupus familiaris]

Tiago, T.; Aureliano, M.; Gutierrez-Merino, C. Decavanadate binding to a high affinity site near the myosin catalytic centre inhibits F-actin-stimulated myosin ATPase activity (2004), Biochemistry, 43, 5551-5561.
Organisms: Oryctolagus cuniculus
Inhibitors (-): vanadate (decameric, noncompetitive, without actin, 50% inhibition at 0.0125 mM, in presence of 0.001 mM actin, 50% inhibition at 0.0006 mM, one V10 binding site per monomer)
Ki: 0.00027 mM for vanadate (25°C, pH 7.0)
Source tissue: muscle (leg and dorsal white skeletal muscle)

Trombetta, G.; Adami, R.; Cintio, O.; Grazi, E. Differential response of fast and slow myosin ATPase from skeletal muscle to F-actin and to phalloidin F-actin (2002), Biochim. Biophys. Acta, 1569, 135-138.
Organisms: Oryctolagus cuniculus
Reaction and mechanism: ATP + H2O + myosin bound to actin filament at position n = ADP + phosphate + myosin bound to actin filament at position n+1 (kinetics of activtation by actin)
Activators (+): F-actin (up to 7.5fold, fast muscle myosin, up to 3.75fold, slow muscle myosin); phalloidin F-actin (up to 6.8fold, fast muscle myosin, up to 2.27fold, slow muscle myosin)